S-adenosyl-L-methionine biosynthesis in Dehalococcoides mccartyi (strain ATCC BAA-2100 / JCM 16839 / KCTC 5957 / BAV1)

Class: Amino-acid biosynthesis

Sub-pathway: S-adenosyl-L-methionine from L-methionine
Step 1 of 1: S-adenosylmethionine synthase, gene metK (DehaBAV1_0488), UniProt A5FRV2, EC 2.5.1.6
  L-methionine + ATP + H2O = S-adenosyl-L-methionine + phosphate + diphosphate [RHEA:21080]
  Cofactors: Mg(2+), K(+)
  Location: Cytoplasm
  Evidence for the pathway: by sequence model
